Curated chemical-gene interactions, Comparative Toxicogenomics Database
Organism: Sus scrofa

Effects on cell and tissue processes:
- [deoxynivalenol affects regulation of metabolic process] which results in decreased abundance of the compound, in Serum (PMID 35307453)

Compound: Leukotriene D4 (MeSH D017998)
